Protein: PIK3R1 (phosphoinositide-3-kinase regulatory subunit 1)
Organism: Bos taurus
Source: PhosphoSitePlus regulatory sites
Protein type: KINASE; Kinase, lipid; Motility/polarity/chemotaxis
UniProt: P23727

Modified sites with a known effect (4):
- S83 phosphorylation: YIGRKKIsPPTPKPR | function: molecular association, regulation; phosphorylation; enzymatic activity, induced | process: cell cycle regulation; apoptosis, induced; apoptosis, inhibited | protein binding: HRas (induced); PKAR2B (induced); ER-alpha (induced) | note: Phosphorylation affects survival in thyroid stimulating hormone or cAMP (S83A = reduced survival, S83D = reduced apoptosis).  S83A mutant slows S-G2/M progression, and reduces AKT phosphorylation.  Enzymatic activation in TSH (not via EGF); cAMP-induced protection from apoptosis was less efficient in S83A and more efficient in S83D.  S83A mutants do not arrest in G1 in presence of cAMP where as S83D accumulate in G1 (even in absence of cAMP).  cAMP-stimulated phosphorylation of this site leads to Akt1 and GSK3a activation, and binding to p21Ras and estrogen receptor. | PMID 17016431; 17043656
- T86 phosphorylation: RKKISPPtPKPRPPR | function: molecular association, regulation | protein binding: IRS1 (disrupted) | PMID 22158866
- S608 phosphorylation: ENTEDQYsLVEDDED | function: enzymatic activity, inhibited | note: phosphorylation causes a decrease in PI3K activity. | PMID 8313897
- Y688 phosphorylation: FAEPYNLySSLKELV | domain SH2 | function: molecular association, regulation | protein binding: PIK3R1 (induced) | note: phosphorylation of this site increases activity of PI3K lipid kinase and modulates transcription through NFkB | PMID 11337495
